Proposed model for the Cin1-mediated endocytic pathway, which regulates actin organization through the collective functions of Cin1, Cdc42, Rac1, and Wsp1
Wsp1 Is Downstream of Cin1 and Regulates Vesicle Transport and Actin Cytoskeleton as an Effector of Cdc42 and Rac1 in Cryptococcus neoformans. Gui Shen, et al. Eukaryot Cell. 2012 Apr;11(4):471-481. PMC3318296, F5

Proposed model for the Cin1-mediated endocytic pathway, which regulates actin organization through the collective functions of Cin1, Cdc42, Rac1, and Wsp1. Cin1 is a multimodular adaptor protein proposed to regulate endocytosis, exocytosis, and signaling through interactions with several other proteins (). Cin1 activates Cdc42 through the DH (Rho-GEF) domain; Cdc42, in turn, activates Wsp1 to promote Arp2/3-mediated actin polymerization. In addition to Cdc42, Wsp1 can also be an effector of Rac1 to regulate endocytosis and vacuole morphology. A possible effect of Cin1-DH on Rac1 has not been substantiated. Cin1 also activates Wsp1 through direct binding between the SRC homology 3 (SH3) (Cin1) and proline-rich (PR) (Wsp1) domains. Moreover, Cin1 may promote the extension of the branched actin filaments by binding directly to Arp2/3 homologs through the A domain and to monomeric actin (G-actin) through the WASP homology 2 (WH2) domain.
